Text mining of the figure suggests these Homo sapiens genes: CUX1, SART3, PIK3R1, PIK3R2, ARHGEF7, CBFA2T2, PPP1R13B, PPP1R12C, AKT1, AKT2, AKT3, PIK3CA, PIK3CB, PIK3CD, PIK3CG, PIK3R3, PIK3R4, PIK3R5, PIK3R6

Caption: Mechanism diagram of WSSV IE1 protein hijacking host Src-PI3K-Akt signaling to facilitate viral proliferation. Our results demonstrate that the WSSV-encoded IE1 protein hijacks host cellular machinery by binding to and activating Src64B kinase via its Y129FTS tyrosine motif, leading to recruitment of PI3Kp85α and subsequent activation of the PI3K-Akt signaling cascade. This pathway activation suppresses host apoptotic and autophagic responses, facilitating viral proliferation
Paper: Hijacking of host Src-PI3K-Akt signaling by WSSV IE1 protein suppresses apoptotic and autophagic defenses to facilitate viral proliferation. Kaiyu Lu, et al. J Virol. 2026 Jan;100(1). PMC12817958, F8
Pathway figure: Mechanism diagram of WSSV IE1 protein hijacking host Src-PI3K-Akt signaling to facilitate viral proliferation
